Prg4 (MGI:MGI:1891344)
GO-CAM causal activity model. Organism: Mus musculus.

Annotated activities:
- Prg4 acts causally upstream of or within hematopoietic stem cell proliferation (occurs in bone marrow) [PMID 21939632]
- Prg4 acts causally upstream of or within negative regulation of interleukin-6 production [PMID 21939632]
- Prg4 acts causally upstream of or within regulation of cell population proliferation [PMID 15719068]
Other statements:
- Prg4 (located in extracellular region) [PMID 15719068]